Pathway: XMP biosynthesis via salvage pathway
Organism: Clostridium perfringens (strain SM101 / Type A)

Class: Purine metabolism

Sub-pathway: XMP from xanthine
Step 1 of 1: Xanthine phosphoribosyltransferase 1, gene xpt1 (CPR_0313), UniProt Q0SW58, EC 2.4.2.22
  XMP + diphosphate = xanthine + 5-phospho-alpha-D-ribose 1-diphosphate [RHEA:10800]
  Location: Cytoplasm
  Function: Converts the preformed base xanthine, a product of nucleic acid breakdown, to xanthosine 5'-monophosphate (XMP), so it can be reused for RNA or DNA synthesis.
  Evidence for the pathway: by sequence model
Step 1 of 1: Xanthine phosphoribosyltransferase 2, gene xpt2 (CPR_1287), UniProt Q0STE8, EC 2.4.2.22
  XMP + diphosphate = xanthine + 5-phospho-alpha-D-ribose 1-diphosphate [RHEA:10800]
  Location: Cytoplasm
  Function: Converts the preformed base xanthine, a product of nucleic acid breakdown, to xanthosine 5'-monophosphate (XMP), so it can be reused for RNA or DNA synthesis.
  Evidence for the pathway: by sequence model
